Organism: Homo sapiens

Ligands in cell-cell communication lists:
HLA-A (HLA class I histocompatibility antigen, A alpha chain): listed by CellChatDB (via LIANA), CellChatDB v2, LIANA consensus, OmniPath ligrecextra; MHC-I signalling; cell-cell contact; KEGG: hsa04514
HLA-B (HLA class I histocompatibility antigen, B alpha chain): listed by CellChatDB (via LIANA), CellChatDB v2, LIANA consensus, OmniPath ligrecextra; MHC-I signalling; cell-cell contact; KEGG: hsa04514; stimulation
HLA-C (HLA class I histocompatibility antigen, C alpha chain): listed by CellChatDB (via LIANA), CellChatDB v2, LIANA consensus, OmniPath ligrecextra; MHC-I signalling; cell-cell contact; KEGG: hsa04514; stimulation
HLA-E (HLA class I histocompatibility antigen, alpha chain E): listed by CellChatDB (via LIANA), CellChatDB v2, LIANA consensus, OmniPath ligrecextra; MHC-I signalling; cell-cell contact; KEGG: hsa04514; stimulation
HLA-F (HLA class I histocompatibility antigen, alpha chain F): listed by CellChatDB (via LIANA), CellChatDB v2, LIANA consensus, OmniPath ligrecextra; MHC-I signalling; cell-cell contact; KEGG: hsa04514; stimulation
HLA-G (HLA class I histocompatibility antigen, alpha chain G): listed by CellChatDB (via LIANA), CellChatDB v2, LIANA consensus, OmniPath ligrecextra; MHC-I signalling; cell-cell contact; KEGG: hsa04514; stimulation

Receptor: CD8B
Protein name: T-cell surface glycoprotein CD8 beta chain